Ortholog: E1A-binding protein p400
KEGG ortholog K11320
Symbol: EP400
EC: 5.6.2.-

Pathways
  ATP-dependent chromatin remodeling (map03082)

Functional classification
  KEGG Orthology (KO) > Brite Hierarchies > Protein families: genetic information processing > Chromosome and associated proteins
  Chromosome and associated proteins > Eukaryotic type > Histone modification proteins > HAT complexes > TIP60 complex

Genes in model organisms
  Homo sapiens (human): EP400
  Mus musculus (house mouse): Ep400
  Rattus norvegicus (rat): Ep400
  Danio rerio (zebrafish): ep400

References
  Doyon Y et al. Structural and functional conservation of the NuA4 histone acetyltransferase complex from yeast to humans. Mol Cell Biol 24:1884-96 (2004) doi:10.1128/MCB.24.5.1884-1896.2004
